Oxygen
Salmo salar, Comparative Toxicogenomics Database, MeSH D010100

Oxygen results in increased expression of mRNA:
- CEBPB, CEBPD, PDIA3, SOD2 (PMID 19747560)
